Reaction: GDP-D-mannose + 3-Phospho-D-glycerate <-> GDP + 2-(alpha-D-Mannosyl)-3-phosphoglycerate (SABIO-RK)